LUC7L3
Organism: Homo sapiens
Identifier: O95232
Protein name: Luc7-like protein 3

Regulation collected from pathway and interaction resources:
ATM (Serine-protein kinase ATM) acts on LUC7L3 [SPIKE; PMID 17525332]
ATR (Serine/threonine-protein kinase ATR) acts on LUC7L3 [SPIKE; PMID 18077418]
CLK1 (Dual specificity protein kinase CLK1) acts on LUC7L3 [HPRD, PhosphoPoint; PMID 12565863]
AR (Androgen receptor) regulates transcription of LUC7L3 [HTRIdb; PMID 20610535]
FOXP3 (Forkhead box protein P3) regulates transcription of LUC7L3 [HTRIdb; PMID 20554955]
HIF1A (Hypoxia-inducible factor 1-alpha) regulates transcription of LUC7L3 [HTRIdb; PMID 19828020]
Binding partners, no direction known: RNPS1 [HINT, Lit-BM-17, SPIKE; PMID 14729963, 17353931]; SRSF1 [HPRD, SPIKE; PMID 12565863]; TLR10 [HPRD, InnateDB; PMID 16482509]; YWHAG [DOMINO, HINT, HPRD, SPIKE; PMID 15324660, 17353931]

Intercellular roles and location: intracellular